Type: metabolite

Targets:
1. Farnesoid X receptor (agonist; pEC50 5.3; PMID 10334993, 10360171, 10334992)
2. GPBA receptor [GPBAR1] (agonist, full agonist; pEC50 7.5; human; PMID 12419312)
3. Pregnane X receptor [NR1I2] (agonist; pEC50 5.0; human; PMID 11248085)
4. Vitamin D receptor [VDR] (agonist; pKi 5.1; human; PMID 12016314)

Ligand: lithocholic acid